loganin
Mus musculus, Comparative Toxicogenomics Database, MeSH C059516

Loganin affects the expression of protein:
- Ccl2, Cyba, Hmox1, Lep, Nfe2l2, Nos2, Nox4, Ptgs2, Rela (PMID 21864639)

Loganin results in decreased expression of mRNA:
- Casp3, Casp9, Tnfsf11 (PMID 20966881)

Loganin results in decreased activity of protein:
- Ache (PMID 19666019)

Loganin results in increased expression of mRNA:
- Bcl2 (PMID 20966881)

Interactions in context:
- loganin inhibits the reaction [Bleomycin results in increased expression of ACTA2 mRNA] (PMID 35279615)
- loganin inhibits the reaction [Bleomycin results in increased expression of ACTA2 protein] (PMID 35279615)
- loganin inhibits the reaction [[Dietary Fats co-treated with Streptozocin] results in increased expression of CASP1 protein] (PMID 37473909)
- loganin inhibits the reaction [[Dietary Fats co-treated with Streptozocin] results in increased expression of GSDMD mRNA] (PMID 37473909)
- loganin inhibits the reaction [[Dietary Fats co-treated with Streptozocin] results in increased expression of GSDMD protein] (PMID 37473909)
- loganin inhibits the reaction [[Dietary Fats co-treated with Streptozocin] results in increased expression of and results in increased secretion of IL18 protein] (PMID 37473909)
- loganin inhibits the reaction [[Dietary Fats co-treated with Streptozocin] results in increased expression of IL18 mRNA] (PMID 37473909)
- loganin inhibits the reaction [[Dietary Fats co-treated with Streptozocin] results in increased expression of and results in increased secretion of IL1B protein] (PMID 37473909)
- loganin inhibits the reaction [Lipopolysaccharides results in increased expression of IL1B mRNA] (PMID 35279615)
- loganin inhibits the reaction [Lipopolysaccharides results in increased expression of IL6 mRNA] (PMID 35279615)
- loganin inhibits the reaction [[Dietary Fats co-treated with Streptozocin] results in increased expression of NLRP3 mRNA] (PMID 37473909)
- loganin inhibits the reaction [[Dietary Fats co-treated with Streptozocin] results in increased expression of NLRP3 protein] (PMID 37473909)
- loganin inhibits the reaction [Lipopolysaccharides results in increased expression of and results in increased phosphorylation of RELA protein] (PMID 35279615)
- loganin inhibits the reaction [Lipopolysaccharides results in increased expression of and results in increased phosphorylation of STAT3 protein] (PMID 35279615)
- loganin inhibits the reaction [Bleomycin results in increased expression of TGFB1 mRNA] (PMID 35279615)
- loganin inhibits the reaction [Lipopolysaccharides results in increased expression of TNF mRNA] (PMID 35279615)

Effects on cell and tissue processes:
- loganin inhibits the reaction [Lipopolysaccharides results in increased cytokine production involved in inflammatory response], in RAW 264.7 Cells (PMID 35279615)
